Reaction: 24 UDP + Isoheptadecanoyllipoteichoic acid (n=24) = 24 UDP-alpha-D-glucose + Isoheptadecanoyllipoteichoic acid (n=24)
Not balanced or not checked.
Compounds:
- UDP (MNXM1102128; chebi:58223), C9H11N2O12P2, charge -3, SMILES O=C1C=CN([C@@H]2O[C@H](COP(=O)([O-])OP(=O)([O-])[O-])[C@@H](O)[C@H]2O)C(=O)N1
- Isoheptadecanoyllipoteichoic acid (n=24) (MNXM149083; biggM:isoheluc24)
- UDP-alpha-D-glucose (MNXM1364019; chebi:58885), C15H22N2O17P2, charge -2, SMILES O=C1C=CN([C@@H]2O[C@H](COP(=O)([O-])OP(=O)([O-])O[C@H]3O[C@H](CO)[C@@H](O)[C@H](O)[C@H]3O)[C@@H](O)[C@H]2O)C(=O)N1
- Isoheptadecanoyllipoteichoic acid (n=24) (MNXM149084; biggM:isohensu24)

The same reaction in each source database:
- BiGG: 24 UDP C9H11N2O12P2 + Isoheptadecanoyllipoteichoic acid (n=24) = 24 UDPglucose + Isoheptadecanoyllipoteichoic acid (n=24)

Names: Isohexadecanoyl-lipoteichoic acid synthesis (n=24), linked, glucose substituted

Source identifiers: BiGG AIPDLTAS
MetaNetX MNXR142624
